Reaction: 1,2-Diacyl-sn-glycerol(14:0/16:1(9Z)) (MNXM1091499) + Phosphatidylcholine(20:5(5Z,8Z,11Z,14Z,17Z)/16:1(9Z)) (MNXM1093795) = 1-20:5(5Z,8Z,11Z,14Z,17Z)-2-lysophosphatidylcholine (MNXM1091654) + Triacylglycerol (14:0/16:1(9Z)/16:1(9Z)) (MNXM1094160)
Not balanced or not checked.

The same reaction in each source database:
- BiGG: 1-20:5(5Z,8Z,11Z,14Z,17Z)-2-lysophosphatidylcholine + Triacylglycerol (14:0/16:1(9Z)/16:1(9Z)) = 1,2-Diacyl-sn-glycerol(14:0/16:1(9Z)) + Phosphatidylcholine(20:5(5Z,8Z,11Z,14Z,17Z)/16:1(9Z))

Names: Phospholipid: diacylglycerol acyltransferase (14:0/16:1(9Z)/16:1(9Z))

Source identifiers: BiGG PLDAGAT_MYRS_HDE_HDE_PC_6_c
MetaNetX MNXR161729
